Drug: Claturafenib (USAN)
KEGG drug D12947

Properties:
Formula: C18H15Cl2F2N5O3S
Exact mass: 489.0241
Mol weight: 490.31

Efficacy:
Antineoplastic, BRAF kinase inhibitor

Targets:
BRAF

Pathways of the targets:
MAPK signaling pathway (hsa04010)
ErbB signaling pathway (hsa04012)
Pathways in cancer (hsa05200)

Class:
Antineoplastic
DG03159  BRAF inhibitor

Classification:
Drug groups > Antineoplastic > DG03159  BRAF inhibitor
Target-based classification of drugs > Protein kinases > Serine/threonine kinases > TKL group > BRAF

Cross-references:
CAS: 2754408-94-9
PubChem: 500141097
